enviPath rule Thioamide > Thioamide S-oxide: [H:5][#7:4]([H:6])-[#6:3]=[S;v2:1]>>[H:6][#7:4]([H:5])\[#6:3]=[S;v3+:1]/[#8-]

[H:5][#7:4]([H:6])-[#6:3]=[S;v2:1]
[H:6][#7:4]([H:5])\[#6:3]=[S;v3+:1]/[#8-]